Pathway figure: Possible role of enolase in MCI, EOAD, and AD
Paper: Multifunctional Roles of Enolase in Alzheimer Disease Brain: Beyond Altered Glucose Metabolism. D. Allan Butterfield, et al. J Neurochem. ;111(4):915-933. PMC4454338, Figure 4
Text mining of the figure suggests these Homo sapiens genes: MAP2K1, MAPK1, HIF1A, MAP2K2

Caption: Possible role of enolase in MCI, EOAD, and AD. This scheme illustrates an alternate role for enolase, in addition to glucose metabolism, in normal and/or MCI, EOAD, and AD brain. In this model, up-regulation and membrane integration of α-enolase, promotes surface-binding of the tPA/PGn complex, which produces the protease plasmin (PLa). Plasmin, in turn, can degrade Aβ peptides associated with the bilayer and activate the MAPK/MEK/ERK1/2 pathway, promoting up-regulation of ENO1 transcription, and therefore, production of α-enolase. In this way, up-regulation of enolase would catalytically amplify an internal signal for cell survival during AD progression. Moreover, by complexing with a2M, plasmin may also be involved with Aβ clearance from the brain via LRP-1 at the blood-brain barrier (BBB). Unfortunately, due to significant oxidative modification, it is hypothesized that enolase becomes unable to facilitate the initiation of these pathways, which would lead to the augmentation of neuronal death in brain of subjects with MCI, EOAD, and AD versus normal aged brain.
